EC 1.14.13.9: kynurenine 3-monooxygenase (BRENDA) (part 3 of 7)
Inhibitors (-) in Pseudomonas fluorescens: 3-[5-chloro-6-[(1R)-1-(4-methylpyridin-2-yl)ethoxy]-2-oxo-2,3-dihydro-1,3-benzoxazol-3-yl]propanoic acid [Walker 2017]; 3-[5-chloro-6-[(1R)-1-(5-chloropyridin-2-yl)ethoxy]-1,2-benzoxazol-3-yl]-propanoic acid [Walker 2017]; 3-[5-chloro-6-[(1R)-1-(5-chloropyridin-2-yl)ethoxy]-2-oxo-2,3-dihydro-1,3-benzoxazol-3-yl]propanoic acid [Walker 2017]; 3-[5-chloro-6-[(1R)-1-(5-fluoropyridin-2-yl)ethoxy]-1,2-benzoxazol-3-yl]propanoic acid [Walker 2017]; 3-[5-chloro-6-[(1R)-1-(5-fluoropyridin-2-yl)ethoxy]-2-oxo-2,3-dihydro-1,3-benzoxazol-3-yl]propanoic acid [Walker 2017]; 3-[5-chloro-6-[(1R)-1-(5-methylpyridin-2-yl)ethoxy]-1,2-benzoxazol-3-yl]-propanoic acid [Walker 2017]; 3-[5-chloro-6-[(1R)-1-(5-methylpyridin-2-yl)ethoxy]-2-oxo-2,3-dihydro-1,3-benzoxazol-3-yl]propanoic acid [Walker 2017]; 3-[5-chloro-6-[(1R)-1-(6-methylpyridazin-3-yl)ethoxy]-1,2-benzoxazol-3-yl]propanoic acid [Walker 2017]; 3-[5-chloro-6-[(1R)-1-(6-methylpyridin-2-yl)ethoxy]-2-oxo-2,3-dihydro-1,3-benzoxazol-3-yl]propanoic acid [Walker 2017]; 3-[5-chloro-6-[(1R)-1-(pyridin-2-yl)ethoxy]-1,2-benzoxazol-3-yl]propanoic acid [Walker 2017]; 3-[6-(benzyloxy)-5-chloro-2-oxo-2,3-dihydro-1,3-benzoxazol-3-yl]propanoic acid [Walker 2017]; 3-[6-chloro-3-oxo-7-[(1R)-1-(pyridin-2-yl)ethoxy]-3,4-dihydro-2H-1,4-benzoxazin-4-yl]propanoic acid [Walker 2017]; 3-[6-chloro-5-[(1R)-1-(pyridin-2-yl)ethoxy]-1H-indazol-1-yl]propanoic acid [Walker 2017]; 3-[6-chloro-5-[(1R)-1-(pyridin-2-yl)ethoxy]-1H-indol-1-yl]-propanoic acid [Walker 2017]; development and optimization of a series of inhibitors [Walker 2017]; GSK065 (suitable for preclinical evaluation) [Hutchinson 2017]; GSK366 (suitable for preclinical evaluation) [Hutchinson 2017]; GSK428 [Hutchinson 2017]; GSK775 [Hutchinson 2017]; GSK891 [Hutchinson 2017]; the molecular mechanism of action of three classes of inhibitors with differentiated binding modes and kinetics is reported. Two inhibitor classes trap the catalytic flavin in a tilting conformation. This correlates with picomolar affinities, increased residence times and an absence of the peroxide production [Hutchinson 2017]; 3,4-dimethoxy-N-[4-(3-nitrophenyl)-1,3-thiazol-2-yl]benzene-1-sulfonamide (Ro 61-8048, different binding modes of the inhibitor Ro 61-8048 in scKMO and in pfKMO, overview) [Oezkilic 2020]; Cl- (low concentrations of NaCl solution stabilize the enzyme and decrease the limiting rate of reduction by 30fold. This effect is specific to the Cl- anion. The rate of hydroxylation is also moderately reduced with the introduction of NaCl solution) [Oezkilic 2020]
Inhibitors (-) in Pseudomonas fluorescens: enzyme structure and ligand interaction analysis using the crystal structure of pfKMO (PDB ID 5NAK), library screening from Zinc15 database, detailed overview [Oezkilic 2020]; ZINC19827377 [Oezkilic 2020]; ZINC71915355 [Oezkilic 2020]
Ki in Pseudomonas fluorescens: 0.0135 mM for Ro 61-8048 (pH and temperature not specified in the publication) [Gao 2017]
IC50 in Pseudomonas fluorescens: 0.0000013 mM for 3-[5-chloro-2-oxo-6-[(1R)-1-(pyridazin-3-yl)ethoxy]-2,3-dihydro-1,3-benzoxazol-3-yl]propanoic acid (pH and temperature not specified in the publication) [Walker 2017]; 0.000002 mM for 3-[5-chloro-2-oxo-6-[(1R)-1-(pyridin-2-yl)ethoxy]-2,3-dihydro-1,3-benzothiazol-3-yl]propanoic acid (pH and temperature not specified in the publication) [Walker 2017]; 0.000002 mM for 3-[5-chloro-6-[(1R)-1-(6-methylpyridazin-3-yl)ethoxy]-1,2-benzoxazol-3-yl]propanoic acid (pH and temperature not specified in the publication) [Walker 2017]; 0.0000025 mM for (R)-3-(5-chloro-2-oxo-6-(1-(pyridin-2-yl)ethoxy)benzo[d]oxazol-3(2H)-yl)propanoate (pH and temperature not specified in the publication) [Walker 2017]; 0.0000025 mM for 3-[5-chloro-6-[(1R)-1-(5-fluoropyridin-2-yl)ethoxy]-2-oxo-2,3-dihydro-1,3-benzoxazol-3-yl]propanoic acid (pH and temperature not specified in the publication) [Walker 2017]; 0.00000316 mM for 3-[5-chloro-6-[(1R)-1-(5-methylpyridin-2-yl)ethoxy]-2-oxo-2,3-dihydro-1,3-benzoxazol-3-yl]propanoic acid (pH and temperature not specified in the publication) [Walker 2017]; 0.00000316 mM for 3-[5-chloro-6-[(1R)-1-(5-chloropyridin-2-yl)ethoxy]-2-oxo-2,3-dihydro-1,3-benzoxazol-3-yl]propanoic acid (pH and temperature not specified in the publication) [Walker 2017]; 0.00000316 mM for 3-[6-chloro-5-[(1R)-1-(pyridin-2-yl)ethoxy]-1H-indazol-1-yl]propanoic acid (pH and temperature not specified in the publication) [Walker 2017]; 0.0000032 mM for 3-(5-chloro-6-cyclopropoxy-2-oxo-2,3-dihydro-1,3-benzoxazol-3-yl)propanoic acid (pH and temperature not specified in the publication) [Walker 2017]; 0.0000032 mM for 3-[5-chloro-2-oxo-6-(pyridin-2-ylmethoxy)-2,3-dihydro-1,3-benzoxazol-3-yl]propanoic acid (pH and temperature not specified in the publication) [Walker 2017]; 0.0000032 mM for 3-[5-chloro-2-oxo-6-[1-(pyridin-2-yl)ethoxy]-2,3-dihydro-1,3-benzoxazol-3-yl]-propanoic acid (pH and temperature not specified in the publication) [Walker 2017]; 0.0000032 mM for 3-[5-chloro-6-[(1R)-1-(1,3-oxazol-2-yl)ethoxy]-2-oxo-2,3-dihydro-1,3-benzoxazol-3-yl]propanoic acid (pH and temperature not specified in the publication) [Walker 2017]; 0.0000032 mM for 3-[5-chloro-6-[(1R)-1-(5-methylpyridin-2-yl)ethoxy]-1,2-benzoxazol-3-yl]-propanoic acid (pH and temperature not specified in the publication) [Walker 2017]; 0.0000032 mM for 3-[5-chloro-6-[(1R)-1-(5-chloropyridin-2-yl)ethoxy]-1,2-benzoxazol-3-yl]-propanoic acid (pH and temperature not specified in the publication) [Walker 2017]
IC50 in Pseudomonas fluorescens: 0.0000032 mM for 3-[5-chloro-6-[(1R)-1-(5-fluoropyridin-2-yl)ethoxy]-1,2-benzoxazol-3-yl]propanoic acid (pH and temperature not specified in the publication) [Walker 2017]; 0.00000398 mM for 3-[5-chloro-6-[(1R)-1-(4-methylpyridin-2-yl)ethoxy]-2-oxo-2,3-dihydro-1,3-benzoxazol-3-yl]propanoic acid (pH and temperature not specified in the publication) [Walker 2017]; 0.000005 mM for 3-(5-chloro-6-ethoxy-2-oxo-2,3-dihydro-1,3-benzoxazol-3-yl)propanoic acid (pH and temperature not specified in the publication) [Walker 2017]; 0.000005 mM for 3-[5-chloro-2-oxo-6-[(1R)-1-(pyrimidin-2-yl)ethoxy]-2,3-dihydro-1,3-benzoxazol-3-yl]-propanoic acid (pH and temperature not specified in the publication) [Walker 2017]; 0.000005 mM for 3-[5-chloro-6-[(1R)-1-(6-methylpyridin-2-yl)ethoxy]-2-oxo-2,3-dihydro-1,3-benzoxazol-3-yl]propanoic acid (pH and temperature not specified in the publication) [Walker 2017]; 0.000005 mM for 3-[6-chloro-3-oxo-7-[(1R)-1-(pyridin-2-yl)ethoxy]-3,4-dihydro-2H-1,4-benzoxazin-4-yl]propanoic acid (pH and temperature not specified in the publication) [Walker 2017]; 0.000005 mM for 3-[6-chloro-5-[(1R)-1-(pyridin-2-yl)ethoxy]-1H-indol-1-yl]-propanoic acid (pH and temperature not specified in the publication) [Walker 2017]; 0.000005 mM for 3-[5-chloro-6-[(1R)-1-(pyridin-2-yl)ethoxy]-1,2-benzoxazol-3-yl]propanoic acid (pH and temperature not specified in the publication) [Walker 2017]; 0.0000063 mM for 3-(5,6-dichloro-2-oxo-2,3-dihydro-1,3-benzoxazol-3-yl)-propanoic acid (pH and temperature not specified in the publication) [Walker 2017]; 0.00001 mM for 3-(5-chloro-6-ethyl-2-oxo-2,3-dihydro-1,3-benzoxazol-3-yl)propanoic acid (pH and temperature not specified in the publication) [Walker 2017]; 0.00001 mM for 3-[5-chloro-6-(cyclopropylmethoxy)-2-oxo-2,3-dihydro-1,3-benzoxazol-3-yl]-propanoic acid (pH and temperature not specified in the publication) [Walker 2017]; 0.0000126 mM for 3-(5-chloro-6-methyl-2-oxo-2,3-dihydro-1,3-benzoxazol-3-yl)propanoic acid (pH and temperature not specified in the publication) [Walker 2017]; 0.000013 mM for 3-[5-chloro-6-(2-methylpropyl)-2-oxo-2,3-dihydro-1,3-benzoxazol-3-yl]propanoic acid (pH and temperature not specified in the publication) [Walker 2017]; 0.000013 mM for 3-(5-chloro-6-methoxy-2-oxo-2,3-dihydro-1,3-benzoxazol-3-yl)-propanoic acid (pH and temperature not specified in the publication) [Walker 2017]; 0.000025 mM for 3-[5-chloro-6-(cyclobutylmethoxy)-2-oxo-2,3-dihydro-1,3-benzoxazol-3-yl]propanoic acid (pH and temperature not specified in the publication) [Walker 2017]
IC50 in Pseudomonas fluorescens: 0.000025 mM for 3-[6-(benzyloxy)-5-chloro-2-oxo-2,3-dihydro-1,3-benzoxazol-3-yl]propanoic acid (pH and temperature not specified in the publication) [Walker 2017]; 0.000032 mM for 3-[5-chloro-6-(2-methoxyethoxy)-2-oxo-2,3-dihydro-1,3-benzoxazol-3-yl]propanoic acid (pH and temperature not specified in the publication) [Walker 2017]; 0.00025 mM for (S)-3-(5-Chloro-2-oxo-6-(1-(pyridin-2-yl)ethoxy)benzo[d]oxazol-3(2H)-yl)propanoate (pH and temperature not specified in the publication) [Walker 2017]; 0.000794 mM for 3-[5-chloro-2-oxo-6-[2-(pyrrolidin-1-yl)ethoxy]-2,3-dihydro-1,3-benzoxazol-3-yl]-propanoic acid (pH and temperature not specified in the publication) [Walker 2017]; 0.0000007 mM for GSK366 (pH 7.5, temperature not specified in the publication) [Hutchinson 2017]; 0.000003 mM for GSK775 (pH 7.5, temperature not specified in the publication) [Hutchinson 2017]; 0.0000043 mM for GSK891 (pH 7.5, temperature not specified in the publication) [Hutchinson 2017]; 0.00006 mM for GSK428 (pH 7.5, temperature not specified in the publication) [Hutchinson 2017]
KM in Pseudomonas fluorescens: steady-state kinetics and ligand perturbation of flavin fluorescence, overview [Crozier 2007]; 0.0085 mM for NADPH (recombinant enzyme, pH 7.5, 5°C) [Crozier 2007]; 0.012 mM for kynurenine (recombinant enzyme, pH 7.5, 5°C) [Crozier 2007]; 0.034 mM for O2 (recombinant enzyme, pH 7.5, 5°C) [Crozier 2007]; 0.053 mM for kynurenine (recombinant enzyme, pH 7.5, 25°C) [Crozier 2007]; 0.071 mM for O2 (recombinant enzyme, pH 7.5, 25°C) [Crozier 2007]; 0.091 mM for NADPH (recombinant enzyme, pH 7.5, 25°C) [Crozier 2007]; evaluation of the proton inventory resulting from medium effects or specific transition states, first-order rate constants are fit to variations of the Kresge (Gross-Butler) equation, kinetic isotope effects, oxidative half-reaction in the presence of ring perdeutero-L-Kyn, stopped-flow spectrophotometric measurements, kinetics, overview. The decay of the C4a-hydroperoxyflavin results in the regeneration of the oxidized flavin. The final step of the oxidative half-reaction is then the release of 3-hydroxy-L-kynurenine from the active site which is observed as a perturbation of the oxidized absorption spectrum [Beaupre 2020]
kcat in Pseudomonas fluorescens: 1.3 s-1 for kynurenine (recombinant enzyme, pH 7.5, 5°C) [Crozier 2007]; 4.9 s-1 for kynurenine (recombinant enzyme, pH 7.5, 25°C) [Crozier 2007]
Specific activity in Pseudomonas fluorescens: 3.15 µmol/min/mg (purified recombinant enzyme) [Crozier 2007]
Function in Pseudomonas fluorescens: drug target (the enzyme is a clinical candidate for the treatment of acute pancreatitis) [Walker 2017]; metabolism (key enzyme of tryptophan metabolism) [Hutchinson 2017]; evolution (KMO is a class A external flavoprotein aromatic hydroxylase (FAH). This class of enzymes uses the isoalloxazine ring of FAD to mediate the delivery of electrons from singlet state NADPH to the molecular oxygen ground state triplet in order to promote subsequent hydroxylation of singlet state molecules) [Beaupre 2020]; metabolism (kynurenine 3-monoxygenase (KMO) catalyzes the conversion of L-kynurenine (L-Kyn) to 3-hydroxykynurenine (3-OHKyn) in the pathway for tryptophan catabolism. The KMO active site is insulated from exchange with solvent during catalysis) [Beaupre 2020]; the structure reveals that the aniline moiety of L-Kyn is stacked roughly perpendicular to the isoalloxazine of the FAD and that the C3 of the substrate is within 4.6 A of the flavin C4a position [Beaupre 2020]; metabolism (FAD-dependent kynurenine 3-monooxygenase (KMO) catalyzes the conversion of L-kynurenine (L-Kyn) to 3-Hydroxykynurenine (3-HK) in the kynurenine pathway. In the pathway responsible for the catabolism of tryptophan, enzyme KMO regulates the levels of bioactive substances. L-Kyn, is also a substrate to both kynureninase (KYNU) and especially to kynurenine aminotransferase (KAT), which converts L-Kyn to kynurenic acid (KynA); a neuroprotective agent for being the antagonist of NMDA, alpha-7 nicotinic acetylcholine, alpha-amino-3-hydroxy-5-methyl-4-isoxazolepropionic acid, and kainate, and an antioxidant for being the scavenger of several free radical species) [Oezkilic 2020]; PfKMO is active without its membrane targeting domain, structure comparisons with the enzymes from Saccharomyces cerevisiae and Homo sapiens, overview [Oezkilic 2020]; physiological function (kynurenine 3-monooxygenase (KMO) regulates the levels of bioactive substances in the kynurenine pathway of tryptophan catabolism and its activity is tied to many diseases. The product of the enzyme reaction, 3-hydroxy-L-kynurenine (3-HK), is a neurotoxic agent that induces apoptosis and damages wide range of cell types. It is further converted to the free-radical generator 3-hydroxyanthranilate (3-HanA) which is then converted to the selective N-methyl-D-aspartate (NMDA) receptor agonist quinolinate) [Oezkilic 2020]; evolution (KMO belongs to a family of NAD(P)H-dependent flavin monooxygenase (FMO). KMO has one dicucleotide binding domain, which simply categorizes it as a Class A flavoprotein aromatic hydroxylase) [Hughes 2022]
Function in Pseudomonas fluorescens: metabolism (the enzyme is involved in the kynurenine pathway (KP) that is the essential metabolic pathway for the catabolism of tryptophan. L-kynurenine (KYN) is the key and first stable intermediate of the KP by a formamidase. There are three possible metabolic fates for KYN, which involve biotransformations with (1) kynurenine aminotransferase (KAT) to form kynurenic acid (KynA), (2) kynureninase to form anthranilic acid, and (3) kynurenine 3-monooxygenase (KMO) to form 3-hydroxykynurnine (3-HK). 3-Hydroxykynurnine (3-HK) further leads to the formation of picolinic acid, 3-HANA, cinnabarinic acid, and quinolinic acid (QUIN). Three metabolites, QUIN, 3-HK, and 3-HANA, have been shown to be neurotoxic) [Hughes 2022]; a Rossmann fold simply characterizes a secondary structure with an alternating motif of beta sheets and alpha helices, and is of importance because this domain non-covalently binds the FAD cofactor and also contains the active site of the enzyme for KMO [Hughes 2022]; physiological function (KMO is a flavin-dependent hydroxylase that catalyzes the hydroxylation of L-kynurenine (L-Kyn) to 3-hydroxykynurenine (3-HK) in the kynurenine pathway (KP). The kynurenine pathway (KP) is the major mechanism for tryptophan catabolism with up to 99% of tryptophan being metabolized this way) [Hughes 2022]
Source tissue in Pseudomonas fluorescens: microglia [Crozier 2007]
Variants in Pseudomonas fluorescens: E372A (about 15% of the enzyme activity compared with that of the wild-type enzyme) [Gao 2017]; E372Q (about 5% of the enzyme activity compared with that of the wild-type enzyme) [Gao 2017]; M373A (no activity detected) [Gao 2017]; M373L (about 60% of the enzyme activity compared with that of the wild-type enzyme) [Gao 2017]; N369A (about 65% of the enzyme activity compared with that of the wild-type enzyme) [Gao 2017]; N369D (no activity detected) [Gao 2017]; Q424A (mutation does not greatly affect enzyme activity. Ro 61-8048 shows no inhibition to the pfKMO mutant enzyme) [Gao 2017]; R84A (no activity detected) [Gao 2017]; Y404A (no activity detected) [Gao 2017]; Y404F (about 40% of the enzyme activity compared with that of the wild-type enzyme) [Gao 2017]; Y98A (no activity detected) [Gao 2017]; Y98F (about 1% of the enzyme activity compared with that of the wild-type enzyme) [Gao 2017]; generation of a C-terminal domain truncated human KMO whose membrane targeting sequence in its C-terminal domain is suggested to be an essential part of its catalysis [Oezkilic 2020]
Subunits in Pseudomonas fluorescens: x * 50000, recombinant enzyme, SDS-PAGE [Crozier 2007]; the structure of KMO can be realized as three domains: the first domain is where FAD is buried within beta-sheets and alpha-helices, one of which is the long alpha-helix that leads to the C-terminal domain. This helix and a loop that stands above the isoalloxazine rings of FAD define the borders of the active site in this region. The second region contains the residues of alpha-helices and beta-sheets whose side chains set the final border to the active site. Therefore, the active site is contained at the interface of the first and second regions. The third region of PfKMO consists of four alpha-helices while in scKMO and hKMO there are only the two alpha-helices of the transmembrane domain [Oezkilic 2020]; homodimer [Oezkilic 2019]
Molecular weight in Pseudomonas fluorescens: 50000 Da (x * 50000, recombinant enzyme, SDS-PAGE) [Crozier 2007]
pH optimum in Pseudomonas fluorescens: 8.5 [Crozier 2007]; 8 (assay at) [Gao 2017]; 7.5 (assay at) [Beaupre 2020]
pH range in Pseudomonas fluorescens: 7.2-9.7 [Crozier 2007]; pH dependence of the oxidative half reaction of KMORED-mNBA complex, overview [Beaupre 2020]
Temperature optimum in Pseudomonas fluorescens: 25 °C (assay at) [Crozier 2007]; 37 °C (assay at) [Gao 2017]
pH stability in Pseudomonas fluorescens: 6-7 (purified recombinant enzyme, 4°C, stable) [Crozier 2007]; 8 (purified recombinant enzyme, 4°C, 10 h, loss of 21% of activity) [Crozier 2007]; 9 (purified recombinant enzyme, 4°C, 10 h, loss of 32% of activity) [Crozier 2007]; 10 (purified recombinant enzyme, 4°C, 3 h, complete inactivation) [Crozier 2007]
Stability in Pseudomonas fluorescens: disulfide reductants like dithiothreitol or 2-mercaptoethanol stabilize the enzyme [Crozier 2007]
Crystal structure in Pseudomonas fluorescens: crystals are obtained by hanging-drop vapor diffusion at 20°C. Crystal structures of the complex of the full-length enzyme with the substrate L-kynurenine and in complex with L-kynurenine and Ro 61-8048 at a resolution of 1.85 and 2.34 A, respectively. The crystals of the enzyme-L-kynurenine complex belong to the space group P2(1) with 1 enzyme molecule in the asymmetric unit. The crystal structure of the enzymeL-kynurenine-Ro61-8048 complex belongs to the space group P2(1)2(1)2(1) with 1 pfKMO molecule in the asymmetric unit. The crystal structure of the SeMet enzyme derivative belongs to the space group P2(1) with 2 enzyme molecules in the asymmetric unit [Gao 2017]; crystal structure analysis, PDB ID 5NAK [Oezkilic 2019]
Cloning in Pseudomonas fluorescens: functional expression in Escherichia coli strain BL21 (DE3) [Crozier 2007]
Purification in Pseudomonas fluorescens: recombinant enzyme 8.8fold from Escherichia coli strain by ammonium sulfate fractionation and ion exchange chromatography to homogeneity [Crozier 2007]
Application in Pseudomonas fluorescens: medicine (the enzyme is an attractive target for the treatment of ischemic stroke) [Crozier 2007]; medicine (inhibition of the enzyme shows benefit in neurodegenerative diseases such as Huntington's and Alzheimer's. It is a target for acute pancreatitis multiple organ dysfunction syndrome (AP-MODS)) [Hutchinson 2017]; drug development (KMO has been identified as a therapeutic target for limiting neuronal damage from ischemia and specific diseases. The inhibition of KMO in vivo has synergistic neuroprotective effects that include elevation of the concentration of kynurenate, that both slows glutamate release and antagonizes NMDA receptors, reducing aberrant excitation. Inhibition of KMO also has the added benefit of halting the accumulation of specific neurotoxic and/or apoptotic metabolites, such as 3-hydroxy-L-kynurenine and quinolinic acid) [Beaupre 2020]; drug development (enzyme KMO is an important drug target due to its role in regulating the levels of bioactive substances with contrasting effects. For treatment of central nervous related diseases, it is required that enzyme inhibitors should be both blood brain barrier permeable and should not cause hydrogen peroxide as a harmful side product. Molecular dynamics simulations and MM/GBSA calculations, overview) [Oezkilic 2020]
Names used in Pseudomonas fluorescens: KMO [Crozier 2007, Crozier-Reabe 2008, Oezkilic 2020, Oezkilic 2019, Hughes 2022]; pfKMO [Beaupre 2020, Oezkilic 2020, Oezkilic 2019]; FAD dependent kynurenine 3-monooxygenase [Oezkilic 2020]; flavin adenine dinucleotide dependent kynurenine 3-monooxygenase [Oezkilic 2020]

Protein in Rattus norvegicus: studied in [Okamoto 1967, Nisimoto 1977, Nisimoto 1975, Nishimoto 1979, Saito 1993, Giordani A.; Pevarello P.; Cini 1998, Rover 1997, Cozzi 1999, Heidempergher 1999, Breton 2000, Urenjak 2000, Pellicciari 1994, Allegri 2003, Ceresoli-Borroni 2007, Amori 2009]; Osborne-Mendel strain [Saito 1957]; male wistar rat [Speciale 1996]; female wistar rat [Chiarugi 2001]; SpragueDawley rats of ages 1 week, 23, 12 and 18 months [Comai 2005]; male SpragueDawley rats [Connor 2008]; Kmo (O88867) [Smith 2016, Gonzalez Esquivel 2017, Zhang 2021, Mimasu 2021]
Natural substrates and products in Rattus norvegicus: L-kynurenine + NADPH + O2 -> ? + NADP+ [Saito 1957, Saito 1993, Heidempergher 1999]; L-kynurenine + NADPH + O2 -> ? + NADP+ (key enzyme in the kynurenine pathway of tryptophan degradation) [Giordani A.; Pevarello P.; Cini 1998]; L-kynurenine + NADPH + O2 -> ? + NADP+ (increased activity in the spinal cord with experimental allergic encephalopathy) [Chiarugi 2001]; L-kynurenine + NADPH + O2 -> 3-hydroxy-L-kynurenine + NADP+ + H2O (enzyme is involved in L-tryptophan catabolism, pathway regulation in comparison to other species, overview) [Allegri 2003]; kynurenine + NADPH + O2 -> 3-hydroxy-kynurenine + NADP+ + H2O [Comai 2005]; age affects the enzyme activities of tryptophan metabolism along the kynurenine pathway, one of the various tryptophan metabolic routes, kynurenine 3-monooxygenase activity progressively decreases with age in liver and kidney of newborn to mature rats, quantitative overview [Comai 2005]; kynurenine + NADPH + O2 -> 3-hydroxy-kynurenine + NADP+ + H2O (enzyme inhibition in immature rats shifts cerebral kynurenine pathway metabolism toward increased kynurenic acid formation, overview) [Ceresoli-Borroni 2007]; the kynurenine pathway of tryptophan degradation contains three neuroactive metabolites: the neuroinhibitory agent kynurenic acid and, in a competing branch, the free radical generator 3-hydroxykynurenine and the excitotoxin quinolinic acid, rat pups delivered by UPF 648-treated mothers and immediately exposed to neonatal asphyxia show further enhanced brain kynurenic acid levels, overview [Ceresoli-Borroni 2007]; the enzyme is responsible for driving formation of neurotoxic and neuroprotective kynurenine metabolites, regulation mechanism, overview [Connor 2008]; L-kynurenine + NADPH + H+ + O2 -> 3-hydroxy-L-kynurenine + NADP+ + H2O [Zhang 2021, Mimasu 2021]
Substrates and products in Rattus norvegicus: L-kynurenine + NADPH + O2 -> 3-hydroxy-L-kynurenine + NADP+ + H2O [Okamoto 1967, Nisimoto 1977, Nisimoto 1975, Nishimoto 1979, Saito 1993, Chiarugi 2001, Allegri 2003, Amori 2009]; L-kynurenine + NADPH + O2 -> 3-hydroxy-L-kynurenine + NADP+ + H2O (no reaction with D-isomer) [Saito 1957]; o-hydroxybenzoyl-DL-alanine + NADPH + O2 -> ? + NADP+ (about 25% of the activity with L-kynurenine) [Saito 1957]; catalyzes NADH- and NADPH-linked reductions of low molecular weight acceptors such as 2,6-dichlorophenolindophenol and ferricyanide [Nisimoto 1977]; L-kynurenine + NADPH + O2 <=> 3-hydroxy-L-kynurenine + NADP+ + H2O [Breton 2000]; kynurenine + NADPH + O2 -> 3-hydroxy-kynurenine + NADP+ + H2O [Ceresoli-Borroni 2007]; L-kynurenine + NADPH + H+ + O2 -> 3-hydroxy-L-kynurenine + NADP+ + H2O [Gonzalez Esquivel 2017]; following binding of L-KYN to KMO, NADPH acts as an electron donor and reduces FAD, leading to the formation of a L-KYN-FAD-hydroperoxide intermediate. L-KYN is then oxidised, resulting in the release of 3-HK and water [Zhang 2021]
Cofactors in Rattus norvegicus: FAD (flavoprotein) [Okamoto 1967, Saito 1957, Nisimoto 1977, Gonzalez Esquivel 2017]; NADPH [Okamoto 1967, Saito 1957, Nisimoto 1977, Nisimoto 1975, Nishimoto 1979, Breton 2000, Allegri 2003, Comai 2005, Ceresoli-Borroni 2007, Zhang 2021, Mimasu 2021]; FAD (4 mol of FAD per subunit) [Nisimoto 1977]; NADH [Nisimoto 1977]; FAD (one molecule non-covalently bound FAD per molecule of enzyme) [Breton 2000]; NADH (less effective than NADPH) [Breton 2000]; FAD (flavoenzyme) [Smith 2016]; FAD (cofactor flavin adenine dinucleotide (FAD) binds to KMO at a 1:1 ratio) [Zhang 2021]; FAD [Mimasu 2021]
Metals and ions in Rattus norvegicus: Br- (strong stimulation) [Saito 1957]; Cl- (strong stimulation at 0.02 M) [Saito 1957]; CN- (stimulates) [Saito 1957]; F- (stimulates) [Saito 1957]; I- (stimulates) [Saito 1957]
Activators (+) in Rattus norvegicus: azide (0.005 M) [Saito 1957]; thiocyanate (0.01 M) [Saito 1957]; a systemic inflammatory challenge stimulates KMO expression in brain, increased enzyme expression is observed in rat brain 24 h post lipopolysaccharide treatment, without any change in kynurenine aminotransferase II expression [Connor 2008]
Inhibitors (-) in Rattus norvegicus: CN- (inhibition at 0.01 M) [Saito 1957]; 2-benzyl-4-(3,4-dichlorophenyl)-4-oxo-butanoic acid [Giordani A.; Pevarello P.; Cini 1998]; 2-hydroxy-4-(3,4-dichlorophenyl)-4-oxobutanoic acid [Giordani A.; Pevarello P.; Cini 1998]; (R,S)-2-amino-oxo-4-(3',4'-dichlorophenyl)butanoic acid (FCE 28833, 50% inhibition at 0.2 microM, blocks not only the cerebral but also the peripheral enzyme) [Speciale 1996]; (R,S)-2-amino-oxo-4-(3'-4'-dichlorophenyl)butanoic acid [Rover 1997]; 3,4-dimethoxy-N-[4-(3-nitrophenyl)thiazol-2-yl]benzenesulfonamide (Ro-61-8048, 50% inhibition at 37 nM) [Rover 1997]; 4-amino-N-[4-[2-fluoro-5-(trifluoromethyl)phenyl]thiazol-2-yl]benzenesulfonamide (50% inhibition at 19nM) [Rover 1997]; inhibition by N-(4-phenylthiazol-2-yl)benzenesulfonamides with various modifications [Rover 1997]; (m-nitrobenzoyl)-alanine (mNBA, leads to an increase of L-kynurenine and kynurenic acid concentrations in the brain cortex after application in vivo) [Cozzi 1999]; 3,4-dimethoxy-N-[4-(3-nitrophenyl)thiazol-2-yl]benzenesulfonamide (leads to an increase of L-kynurenine and kynurenic acid concentrations in the brain cortex after application in vivo) [Cozzi 1999]; (m-nitrobenzoyl)-alanine (various pyrrolo[3,2-c]quinoline derivates cause enzyme inhibition) [Heidempergher 1999]; 7-chloro-3-methyl-1H-pyrrolo[3,2-c]quinoline-4-carboxylic acid (relatively potent and selective inhibitor) [Heidempergher 1999]; Cl- (70% inhibition with 0.1 M NaCl or KCl, competitive with respect to NADPH and non-competitive with respect to L-kynurenine) [Breton 2000]; pyridoxal (less potent than pyridoxal phosphate) [Breton 2000]; pyridoxal 5'-phosphate (non competitive inhibition) [Breton 2000]; 3,4-dimethoxy-N-[4-(3-nitrophenyl)thiazol-2-yl]benzenesulfonamide (inhibition after oral or intraperitoneal administration) [Urenjak 2000]; (m-nitrobenzoyl)-alanine 50% inhibition at 0.9 micromolar [Pellicciari 1994]; UPF 648 (in vivo inhibition) [Ceresoli-Borroni 2007]; (1S,2S)-2-(3,4-dichlorobenzoyl)-cyclopropane-1-carboxylic acid (KMO inhibitor UPF 648, totally blocks KMO at 0.1 and 0.01 mM and is still highly active at 0.001 mM (81% inhibition). It reduces 3-hydroxykynurenine synthesis by 64% without affecting kynurenic acid formation. In neuron-depleted striata, UPF 648 decreases both 3-hydroxykynurenine and quinolinic acid production by 77% and 66%, respectively and also raises kynurenic acid synthesis by 27%. 0.1 mM UPF 648 blocks KMO in both lesioned and contralateral striatum, but does not interfere with KAT activity in either tissue) [Amori 2009]

References:
[Okamoto 1967] Okamoto, H.; Hayaishi, O. Flavin adenine dinucleotide requirement for kynurenine hydroxylase of rat liver mitochondria (1967), Biochem. Biophys. Res. Commun., 29, 394-399.
[Saito 1957] Saito, Y.; Hayaishi, O.; Rothenberg, S. Studies on oxygenases: Enzymatic formation of 3-hydroxy-L-kynurenine from L-kynurenine (1957), J. Biol. Chem., 229, 921-934.
[Nisimoto 1977] Nisimoto, Y.; Takeuchi, F.; Shibata, Y. Molecular properties of L-kynurenine 3-hydroxylase from rat liver mitochondria (1977), J. Biochem., 81, 1413-1425.
[Nisimoto 1975] Nisimoto, Y.; Takeuchi, F.; Shibata, Y. Isolation of L-kynurenine 3-hydroxylase from the mitochondrial outer membrane of rat liver (1975), J. Biochem., 78, 573-581.
[Nishimoto 1979] Nishimoto, Y.; Takeuchi, F.; Shibata, Y. Purification of L-kynurenine 3-hydroxylase by affinity chromatography (1979), J. Chromatogr., 169, 357-364.
[Saito 1993] Saito, K.; Quearry, B.J.; Saito, M.; Nowak, T.S.Jr.; Markey S.P.; Heyes, M.P. Kynurenine 3-hydroxylase in brain: species activity differences and effect of gerbil cerebral ischemia (1993), Arch. Biochem. Biophys., 307, 104-109.
[Giordani A.; Pevarello P.; Cini 1998] Giordani A.; Pevarello P.; Cini, M.; Bormetti, R.; Greco, F.; Toma, S.; Speciale, C.; Varasi, M. 4-phenyl-4-oxo-butanoic acid derivatives inhibitors of kynurenine 3-hydroxylase (1998), Bioorg. Med. Chem. Lett., 8, 2907-2012.
[Speciale 1996] Speciale, C.; Cini, M.; Wu, H.Q.; Salvati, P.; Schwarcz, R.; Molinari, A.; Calabresi, M.; Varasi, M. Kynurenic acid-enhancing and anti-ischemic effects of the potent kynurenine 3-hydroxylase inhibitor FCE28833 in rodents (1996), Adv. Exp. Med. Biol., 398, 221-227.
[Rover 1997] Rover, S.; Cesura, A.M.; Huguenin, P.; Kettler, R.; Szente, A. Synthesis and biochemical evaluation of N-(4-phenylthiazol-2-yl)benzenesulfonamides as high-affinity inhibitors of kynurenine 3-hydroxylase (1997), J. Med. Chem., 40, 4378-4385.
[Cozzi 1999] Cozzi, A.; Carpenedo, R.; Moroni, F. Kynurenine hydroxylase inhibitors reduce ischemic brain damage: studies with (m-nitrobenzoyl)-alanine (mNBA) and 3,4-dimethoxy-[-N-4-(nitrophenyl)thiazol-2yl]-benzenesulfonamide (Ro 61-8048) in models of focal or global brain ischemia (1999), J. Cereb. Blood Flow Metab., 19, 771-777.
[Heidempergher 1999] Heidempergher, F.; Pevarello, P.; Pillan, A.; Pinciroli, V.; Torre, A.D.; Speciale, C.; Marconi, M.; Cini, M.; Toma, S.; Greco, F.; Varasi, M. Pyrrolo[3,2-c]quinoline derivates: a new class of kynurenine-3-hydroxylase inhibitors (1999), Farmaco, 54, 152-160.
[Breton 2000] Breton, J.; Avanzi, N.; Magagnin, S.; Covini, N.; Magistrelli, G.; Cozzi, L.; Isacchi, A. Functional characterization and mechanism of action of recombinant human kynurenine 3-hydroxylase (2000), Eur. J. Biochem., 267, 1092-1099.
[Chiarugi 2001] Chiarugi, A.; Cozzi, A.; Massacesik L.; Moroni, F. Kynurenine 3-momo-oxygenase activity and neurotoxic kynurenine metabolites increase in the spinal cord of rats with experimental allergic encephalomyelitis (2001), Neuroscience, 102, 687-695.
[Urenjak 2000] Urenjak, J.; Obrenowitch, T.P. Kynurenine 3-hydroxylase inhibition in rats: Effects on extracellular kynurenic acid concentration and N-methyl-D-aspartate-induced depolarisation in the striatum (2000), J. Neurochem., 75, 2427-2433.
[Pellicciari 1994] Pellicciari, R.; Natalini, B.; Costantino, G.; Mahmoud, M.R.; Mattoli, L.; Sadeghpour, B.M.; Moroni, F.; Chiarugi, A.; Carpenedo, R. Modulation of the kynurenine pathway in search for new neruoprotective agents. Synthesis and preliminary evaluation of (m-nitrobenzoys)alanine, a potent inhibitor of kynurenine-3-hydroxylase (1994), J. Med. Chem., 37, 647-655.
[Allegri 2003] Allegri, G.; Bertazzo, A.; Biasiolo, M.; Costa, C.V.; Ragazzi, E. Kynurenine pathway enzymes in different species of animals (2003), Adv. Exp. Med. Biol., 527, 455-463.
[Comai 2005] Comai, S.; Costa, C.V.; Ragazzi, E.; Bertazzo, A.; Allegri, G. The effect of age on the enzyme activities of tryptophan metabolism along the kynurenine pathway in rats (2005), Clin. Chim. Acta, 360, 67-80.
[Ceresoli-Borroni 2007] Ceresoli-Borroni, G.; Guidetti, P.; Amori, L.; Pellicciari, R.; Schwarcz, R. Perinatal kynurenine 3-hydroxylase inhibition in rodents: pathophysiological implications (2007), J. Neurosci. Res., 85, 845-854.
[Crozier 2007] Crozier, K.R.; Moran, G.R. Heterologous expression and purification of kynurenine-3-monooxygenase from Pseudomonas fluorescens strain 17400 (2007), Protein Expr. Purif., 51, 324-333.
[Connor 2008] Connor, T.J.; Starr, N.; OSullivan, J.B.; Harkin, A. Induction of indolamine 2,3-dioxygenase and kynurenine 3-monooxygenase in rat brain following a systemic inflammatory challenge: a role for IFN-gamma? (2008), Neurosci. Lett., 441, 29-34.
[Crozier-Reabe 2008] Crozier-Reabe, K.R.; Phillips, R.S.; Moran, G.R. Kynurenine 3-monooxygenase from Pseudomonas fluorescens: substrate-like inhibitors both stimulate flavin reduction and stabilize the flavin-peroxo intermediate yet result in the production of hydrogen peroxide (2008), Biochemistry, 47, 12420-12433.
[Amori 2009] Amori, L.; Guidetti, P.; Pellicciari, R.; Kajii, Y.; Schwarcz, R. On the relationship between the two branches of the kynurenine pathway in the rat brain in vivo (2009), J. Neurochem., 109, 316-325.
[Smith 2016] Smith, J.R.; Jamie, J.F.; Guillemin, G.J. Kynurenine-3-monooxygenase a review of structure, mechanism, and inhibitors (2016), Drug Discov. Today, 21, 315-324 .
[Gao 2017] Gao, J.; Yao, L.; Xia, T.; Liao, X.; Zhu, D.; Xiang, Y. Biochemistry and structural studies of kynurenine 3-monooxygenase reveal allosteric inhibition by Ro 61-8048 (2017), FASEB J., 32, 2036-2045.
[Walker 2017] Walker, A.L.; Ancellin, N.; Beaufils, B.; Bergeal, M.; Binnie, M.; Bouillot, A.; Clapham, D.; Denis, A.; Haslam, C.P.; Holmes, D.S.; Hutchinson, J.P.; Liddle, J.; McBride, A.; Mirguet, O.; Mowat, C.G.; Rowland, P.; Tiberghien, N.; Trottet, L.; Uings, I.; Webster, S.P.; Zheng, X.; Mole, D.J. Development of a series of kynurenine 3-monooxygenase inhibitors leading to a clinical candidate for the treatment of acute pancreatitis (2017), J. Med. Chem., 60, 3383-3404 .
[Hutchinson 2017] Hutchinson, J.P.; Rowland, P.; Taylor, M.R.D.; Christodoulou, E.M.; Haslam, C.; Hobbs, C.I.; Holmes, D.S.; Homes, P.; Liddle, J.; Mole, D.J.; Uings, I.; Walker, A.L.; Webster, S.P.; Mowat, C.G.; Chung, C.W. Structural and mechanistic basis of differentiated inhibitors of the acute pancreatitis target kynurenine-3-monooxygenase (2017), Nat. Commun., 8, 15827 .
[Gonzalez Esquivel 2017] Gonzalez Esquivel, D.; Ramirez-Ortega, D.; Pineda, B.; Castro, N.; Rios, C.; Perez de la Cruz, V. Kynurenine pathway metabolites and enzymes involved in redox reactions (2017), Neuropharmacology, 112, 331-345 .
[Beaupre 2020] Beaupre, B.A.; Reabe, K.R.; Roman, J.V.; Moran, G.R. Hydrogen movements in the oxidative half-reaction of kynurenine 3-monooxygenase from Pseudomonas fluorescens reveal the mechanism of hydroxylation (2020), Arch. Biochem. Biophys., 690, 108474 .
[Zhang 2021] Zhang, S.; Collier, M.E.W.; Heyes, D.J.; Giorgini, F.; Scrutton, N.S. Advantages of brain penetrating inhibitors of kynurenine-3-monooxygenase for treatment of neurodegenerative diseases (2021), Arch. Biochem. Biophys., 697, 108702 .
[Mimasu 2021] Mimasu, S.; Yamagishi, H.; Kubo, S.; Kiyohara, M.; Matsuda, T.; Yahata, T.; Thomson, H.A.; Hupp, C.D.; Liu, J.; Okuda, T.; Kakefuda, K. Full-length in meso structure and mechanism of rat kynurenine 3-monooxygenase inhibition (2021), Commun. Biol., 4, 159 .
[Oezkilic 2020] Oezkilic, Y.; Tuezuen, N.S. In silico methods predict new blood-brain barrier permeable structure for the inhibition of kynurenine 3-monooxygenase (2020), J. Mol. Graph. Model., 100, 107701 .
[Oezkilic 2019] Oezkilic, Y.; Tuezuen, N.S. Mechanism of kynurenine 3-monooxygenase-catalyzed hydroxylation reaction a quantum cluster approach (2019), J. Phys. Chem. A, 123, 3149-3159 .
[Hughes 2022] Hughes, T.D.; Guener, O.F.; Iradukunda, E.C.; Phillips, R.S.; Bowen, J.P. The kynurenine pathway and kynurenine 3-monooxygenase inhibitors (2022), Molecules, 27, 273 .